A KEGG ortholog group

## Reactions catalysed
- Indole-3-acetaldehyde + Oxygen + H2O <=> Indole-3-acetate + Hydrogen peroxide (R02681)

## Pathways
- Tryptophan metabolism (map00380)
- Metabolic pathways (map01100)

## Functional classification
- Enzymes > 1. Oxidoreductases > 1.2  Acting on the aldehyde or oxo group of donors > 1.2.3  With oxygen as acceptor > 1.2.3.7  this ortholog

This ortholog is indole-3-acetaldehyde oxidase.
KEGG ortholog K11817
Symbol: AAO1_2
EC: 1.2.3.7

## Genes in model organisms
- Arabidopsis thaliana (thale cress): AAO2, AO1
- Oryza sativa japonica (Japanese rice): AO-2, AO-1

## Cross-references
- GO: 0050302

## References
- Koshiba T et al. Purification and Properties of Flavin- and Molybdenum-Containing Aldehyde Oxidase from Coleoptiles of Maize. Plant Physiol 110:781-789 (1996) doi:10.1104/pp.110.3.781
- Sekimoto H et al. Molecular cloning and characterization of aldehyde oxidases in Arabidopsis thaliana. Plant Cell Physiol 39:433-42 (1998) PMID:9615466
- Akaba S et al. Production of homo- and hetero-dimeric isozymes from two aldehyde oxidase genes of Arabidopsis thaliana. J Biochem 126:395-401 (1999) doi:10.1093/oxfordjournals.jbchem.a022463
